GPI19, Gpi19p (Saccharomyces cerevisiae S288c)

Lipid-related gene in the LIPID MAPS Proteome Database (LMP007134). Gene ID 852047. UniProt Q04082.

Synonyms: -
EC Number: 2.4.1.198;
Catalytic Activity: UDP-N-acetyl-D-glucosamine + 1-phosphatidyl- 1D-myo-inositol = UDP + 6-(N-acetyl-alpha-D-glucosaminyl)-1- phosphatidyl-1D-myo-inositol.
Function: Part of the complex catalyzing the transfer of N- acetylglucosamine from UDP-N-acetylglucosamine to phosphatidylinositol, the first step of GPI biosynthesis. Involved in cell wall biosynthesis
Function: Part of the complex catalyzing the transfer of N- acetylglucosamine from UDP-N-acetylglucosamine to phosphatidylinositol, the first step of GPI biosynthesis. Involved in cell wall biosynthesis. {ECO:0000269 PubMed:16278447}.
Pathway: Glycolipid biosynthesis; glycosylphosphatidylinositol- anchor biosynthesis.
Similarity: Belongs to the GPI19 family
Similarity: Belongs to the GPI19 family. {ECO:0000305}.
Subcellular Location: Endoplasmic reticulum membrane {ECO:0000305}; Multi-pass membrane protein .
Subcellular Location: Endoplasmic reticulum membrane {ECO:0000305}; Multi-pass membrane protein {ECO:0000305}.
Subunit: Component of the phosphatidylinositol N- acetylglucosaminyltransferase complex composed of at least GPI1, GPI2, GPI3, GPI15, GPI19 and ERI1
Subunit: Component of the phosphatidylinositol N- acetylglucosaminyltransferase complex composed of at least GPI1, GPI2, GPI3, GPI15, GPI19 and ERI1. {ECO:0000269 PubMed:16278447}.
KEGG pathways: Glycosylphosphatidylinositol(GPI)-anchor biosynthesis; Metabolic pathways
GO function: phosphatidylinositol N-acetylglucosaminyltransferase activity (IEA)
GO process: cell wall organization (IEA); GPI anchor biosynthetic process (IMP)
GO component: glycosylphosphatidylinositol-N-acetylglucosaminyltransferase (GPI-GnT) complex (IPI); integral component of endoplasmic reticulum membrane (IDA)
Domains: PIG-P